EC 1.2.1.54: gamma-guanidinobutyraldehyde dehydrogenase (BRENDA)
Synonyms: 4-guanidinobutyraldehyde dehydrogenase, alpha-guanidinobutyraldehyde dehydrogenase, dehydrogenase, gamma-guanidinobutyraldehyde, gamma-guanidinobutyraldehyde dehydrogenase, GBAL dehydrogenase
BRENDA pathways: alanine metabolism; arginine metabolism
KEGG pathways: Arginine and proline metabolism; beta-Alanine metabolism
MetaCyc pathways: L-arginine degradation IX (arginine:pyruvate transaminase pathway); L-arginine degradation VIII (arginine oxidase pathway); putrescine degradation I; putrescine degradation IV; putrescine degradation V

Protein in Vicia faba: studied in [Matsuda 1984]
Substrates and products in Vicia faba: 4-aminobutyraldehyde + NAD+ -> 4-aminobutanoate + NADH [Matsuda 1984]; 4-guanidinobutanal + NAD+ -> 4-guanidinobutanoate + NADH [Matsuda 1984]
Cofactors in Vicia faba: not NADP+ [Matsuda 1984]; NAD+ [Matsuda 1984]
Inhibitors (-) in Vicia faba: 2-Carboxy-2'-hydroxy-5'-sulfoformazylbenzene (zincon) [Matsuda 1984]; diethyldithiocarbamate [Matsuda 1984]; Ferron [Matsuda 1984]; N-ethylmaleimide [Matsuda 1984]; o-phenanthroline [Matsuda 1984]; p-chloromercuribenzoate [Matsuda 1984]
KM in Vicia faba: 0.0034 mM for gamma-guanidinobutyraldehyde [Matsuda 1984]; 0.025 mM for gamma-aminobutyraldehyde [Matsuda 1984]; 0.084 mM for NAD+ (cosubstrate gamma-guanidinobutyraldehyde) [Matsuda 1984]
Specific activity in Vicia faba: 49.73 µmol/min/mg [Matsuda 1984]
Source tissue in Vicia faba: leaf [Matsuda 1984]
Molecular weight in Vicia faba: 83000 Da (gel filtration) [Matsuda 1984]
pH optimum in Vicia faba: 9.5 [Matsuda 1984]
pH range in Vicia faba: 7.5-10 (pH 7.5: about 20% of activity maximum, pH 10: about 70% of activity maximum) [Matsuda 1984]
Temperature optimum in Vicia faba: 45 °C [Matsuda 1984]
pH stability in Vicia faba: 5.7-8.6 (highest stability, 0°C, 24 h, 25% loss of activity) [Matsuda 1984]; 9 (0°C, 24 h, 63% loss of activity) [Matsuda 1984]; 10 (0°C, 24 h, 96% loss of activity) [Matsuda 1984]
Thermal stability in Vicia faba: 20 °C (stable) [Matsuda 1984]; 30 °C (10 min, 4% loss of activity) [Matsuda 1984]; 50 °C (10 min, 62% loss of activity) [Matsuda 1984]; 60 °C (rapidly inactivated above) [Matsuda 1984]
Storage in Vicia faba: 1-13 days, 4°C, 25-90% loss of activity, partial reactivation by dithiothreitol and 2-mercaptoethanol [Matsuda 1984]

Protein in Pseudomonas putida: studied in [Yorifuji 1986]; inducible by L-arginine or its catabolic intermediates [Vanderbilt 1975]
Natural substrates and products in Pseudomonas putida: 4-guanidinobutanal + NAD+ -> 4-guanidinobutanoate + NADH (arginine catabolic pathway, involved in the degradation of arginine in Pseudomonas putida, cf. EC 1.2.1.19) [Yorifuji 1986, Vanderbilt 1975]
Substrates and products in Pseudomonas putida: 4-guanidinobutanal + NAD+ -> 4-guanidinobutanoate + NADH (specific for) [Yorifuji 1986]; 4-guanidinobutanal + NAD+ -> 4-guanidinobutanoate + NADH [Vanderbilt 1975]
Cofactors in Pseudomonas putida: NAD+ (highly specific for) [Yorifuji 1986, Vanderbilt 1975]
KM in Pseudomonas putida: 0.03 mM for 4-guanidinobutyraldehyde [Yorifuji 1986]; 0.14 mM for NAD+ [Yorifuji 1986]
Subunits in Pseudomonas putida: dimer (2 * 57000, SDS-PAGE) [Yorifuji 1986]
Molecular weight in Pseudomonas putida: 57000 Da (2 * 57000, SDS-PAGE) [Yorifuji 1986]; 107000 Da (gel filtration) [Yorifuji 1986]
pH optimum in Pseudomonas putida: 9 [Yorifuji 1986]; 8.5-9 [Vanderbilt 1975]
pH range in Pseudomonas putida: 7-10 (pH 7.0: about 20% of activity maximum, pH 10.0: about 80% of activity maximum) [Yorifuji 1986]
Thermal stability in Pseudomonas putida: 40 °C (15 min, pH 8.0, 70% loss of activity) [Yorifuji 1986]; 50 °C (15 min, pH 8.0, 100% loss of activity) [Yorifuji 1986]; 80 °C (10 min, complete inactivation) [Vanderbilt 1975]
Stability in Pseudomonas putida: inactive in absence of 2-mercaptoethanol [Yorifuji 1986]

Protein in Pseudomonas aeruginosa: inducible by 2-ketoarginine [Jann 1988]
Natural substrates and products in Pseudomonas aeruginosa: 4-guanidinobutanal + NAD+ -> 4-guanidinobutanoate + NADH (arginine catabolic pathway, involved in the degradation of arginine in Pseudomonas putida, cf. EC 1.2.1.19) [Jann 1988]
Substrates and products in Pseudomonas aeruginosa: 4-guanidinobutanal + NAD+ -> 4-guanidinobutanoate + NADH [Jann 1988]
Cofactors in Pseudomonas aeruginosa: NAD+ [Jann 1988]

Substrates and products in Pseudomonas putida P2: 4-guanidinobutanal + NAD+ -> 4-guanidinobutanoate + NADH [Vanderbilt 1975]

References:
[Jann 1988] Jann, A.; Matsumoto, H.; Haas, D. The fourth arginine catabolic pathway of Pseudomonas aeruginosa [published erratum appears in J Gen Microbiol 1988 Sep;134(Pt 9):2633] (1988), J. Gen. Microbiol., 134, 1043-1053.
[Yorifuji 1986] Yorifuji, T.; Koike, K.; Sakurai, T.; Yokoyama, K. 4-Aminobutyraldehyde and 4-guanidinobutyraldehyde dehydrogenase for arginine degradation in Pseudomonas putida (1986), Agric. Biol. Chem., 50, 2009-2016.
[Vanderbilt 1975] Vanderbilt, A.S.; Gaby, N.S.; Rodwell, V.W. Intermediates and enzymes between alpha-ketoarginine and gamma-guanidinobutyrate in the L-arginine catabolic pathway of Pseudomonas putida (1975), J. Biol. Chem., 250, 5322-5329.
[Matsuda 1984] Matsuda, H.; Suzuki, Y. gamma-Guanidinobutyraldehyde dehydrogenase of Vicia faba leaves (1984), Plant Physiol., 76, 654-657.